# catharanthine synthase
EC 5.5.1.37
Class: Isomerases > Intramolecular lyases > Intramolecular lyases (only sub-subclass identified to date)
Systematic name: dehydrosecodine cyclase (catharanthine-forming)
Also called: CS (gene name)

Reaction:
  dehydrosecodine = catharanthine

Reactions in KEGG:
  Dehydrosecodine <=> Catharanthine (R13347)

Substrates:
  dehydrosecodine

Products:
  catharanthine

Pathways:
  Indole alkaloid biosynthesis (map00901)
  Metabolic pathways (map01100)
  Biosynthesis of secondary metabolites (map01110)

Comment:
  The enzyme, characterized from the plant Catharanthus roseus (Madagascar periwinkle), is a carboxylesterase-like cyclase that catalyses a regio- and enantiodivergent [4+2] cycloaddition reaction to generate the iboga scaffold of catharanthine. cf. EC 5.5.1.38, tabersonine synthase.

Orthologs:
  catharanthine synthase (CS, K27794)

History:
  EC 5.5.1.37 created 2024

References:
  Caputi L et al. Missing enzymes in the biosynthesis of the anticancer drug vinblastine in Madagascar periwinkle. Science 360:1235-1239 (2018) PMID:29724909
  DeMars MD 2nd and O'Connor SE. Evolution and diversification of carboxylesterase-like [4+2] cyclases in aspidosperma and iboga alkaloid biosynthesis. Proc Natl Acad Sci U S A 121:e2318586121 (2024) PMID:38319969
